(2E,6E,10E)-2,6,10-trimethyldodeca-2,6,10-triene-1,12-diol (cpd34838) in ModelSEED biochemistry

formula C15H26O2, charge 0, mass 238.369; SMILES C/C(=C\CC/C(C)=C/CC/C(C)=C/CO)CO; InChIKey FLIKBVTXNBEPQQ-RDUMTQBOSA-N

Synonyms: (2E,6E)-omega-hydroxy-farnesol; (2E,6E,10E)-12-hydroxyfarnesol; (2E,6E,10E)-2,6,10-trimethyldodeca-2,6,10-trien-1,12-diol; 12-hydroxyfarnesol

MetaCyc CPD-18177; ChEBI 83951

Formed in:
- O2 + 2 H+ + 2-trans,6-trans-Farnesol + 2 Reduced-ferredoxins <=> H2O + 2 Oxidized-ferredoxins + (2E,6E,10E)-2,6,10-trimethyldodeca-2,6,10-triene-1,12-diol (rxn45954)
- NADPH + O2 + H+ + 2-trans,6-trans-Farnesol => H2O + NADP + (2E,6E,10E)-2,6,10-trimethyldodeca-2,6,10-triene-1,12-diol (rxn51835)